Benzalkonium Compounds
Oryctolagus cuniculus, Comparative Toxicogenomics Database, MeSH D001548

Benzalkonium Compounds affects the localization of protein:
- TJP1, TJP2 (PMID 22815857)
